Relations of Homo sapiens CDC5L in Comparative Toxicogenomics Database, through Pathway Commons
Gene-to-gene relations here were derived automatically, often by joining two papers through a shared chemical. They need not mean that one gene acts on the other.

CDC5L has its expression controlled by NOG [PMID 27188386].
CDC5L has its state changed by OGA.
CDC5L is affected by 1-chloro-2,4-dinitrobenzene; 2,4-dibromophenyl 2,4,6-tribromophenyl ether [PMID 31675489]; 3,3',5,5'-tetrabromobisphenol A [PMID 31675489]; Bisphenol B [PMID 34186270]; FR900359 [PMID 37730182]; Resveratrol [PMID 23557933]; aflatoxin B1 [PMID 27153756]; aristolochic acid A [PMID 33212167]; bisphenol A [PMID 31675489]; caffeine [PMID 35688186]; copper(II) sulfate [PMID 19549813]; coumarin [PMID 35688186]; coumestrol [PMID 19167446]; dicrotophos [PMID 28302478]; dorsomorphin [PMID 27188386]; enzyme inhibitor [PMID 23301498]; hydrogen peroxide [PMID 20044591, 21179406]; ivermectin [PMID 32959892]; methyl methanesulfonate [PMID 23649840, 26011545]; motexafin gadolinium [PMID 16357179]; paclitaxel [PMID 18058816]; ribonucleotide; tert-butyl hydroperoxide [PMID 15336504]; trichostatin A [PMID 15901671, 24935251, 26272509, 27188386]; valproic acid [PMID 15901671, 23179753, 27188386, 28001369].
CDC5L is affected by zinc acetate [PMID 16357179].